# C1x-C2a:O2x-*:C1z-C2c; C1z-C2c:O2x-*:C1x+X+X-C2a+X+X
KEGG reaction class RC01749 (atom-type changes at the reaction centre, the different atoms and the matched atoms)

Substrate-product pairs
1,1-Dichloroethylene / 1,1-Dichloroethylene epoxide

Reactions
1,1-Dichloroethylene + NADPH + Oxygen + H+ <=> 1,1-Dichloroethylene epoxide + NADP+ + H2O (R07089)

Pathways
Metabolism of xenobiotics by cytochrome P450 (rn00980)

Orthologs
cytochrome P450 family 2 subfamily E1 [EC:1.14.14.-] (K07415)
